Relationships of the top differentially expressed genes within the top GSEA gene sets
Blood transcriptomic biomarker as a surrogate of ischemic brain gene expression. LeeAnn Ramsay, et al. Ann Clin Transl Neurol. 2019 Sep;6(9):1681-1695. PMC6764628, F5

Relationships of the top differentially expressed genes within the top GSEA gene sets. The gene set UV response up is not shown because none of the top differentially expressed genes from this set interact. Line thickness indicates STRING DB’s confidence of the interaction. Filled nodes indicate that information is known about the protein’s tertiary structure. (A) TNF‐α signaling via NF‐κB (B) Apoptosis (C) p53 pathway (D) Hypoxia.

Possible Homo sapiens genes, matched automatically to the figure's text: NR4A1, MCL1, HSPB1, EGR2, BTG2, DUSP1, HMOX1, IL6, GADD45B, GEM, ATF3, PTGS2, RRAD, ADM, TM4SF1
Possible Mus musculus genes, matched automatically to the figure's text: Nr4a1, Mcl1, Hspb1, Egr2, Btg2, Dusp1, Hmox1, Il6, Gadd45b, Gem, Atf3, Ptgs2, Rrad, Adm, Tm4sf1
